Organism: Mycobacterium marinum (strain ATCC BAA-535 / M)

Member: Coproporphyrin III ferrochelatase, gene cpfC (MMAR_2291), UniProt B2HPD6, EC 4.99.1.9
  coproporphyrin III + Fe(2+) => Fe-coproporphyrin III + 2 H(+) [RHEA:49572]
  Location: Cytoplasm
  Evidence for the pathway: by sequence model

Pathway: protoheme biosynthesis (porphyrin-containing compound metabolism) in Mycobacterium marinum (strain ATCC BAA-535 / M).
